Complex: Collagen type XXIII trimer
Organism: Homo sapiens
Complex Portal accession: CPX-1764
Also called: Type XXIII collagen
Assembly: Homotrimer

Type II orientated transmembrane collagen.

Properties: Triple-helices consisting of about 1000 amino acids per chain forming a coiled coil structure. Each polypeptide forms a left-handed helix in which every third residue, glycine, comes into the centre of the superhelix.

Gene Ontology: extracellular matrix structural constituent (GO:0005201); collagen type XXIII trimer (GO:1990322)

Components:
1. COL23A1 (Collagen alpha-1(XXIII) chain, UniProt Q86Y22), 3 copies

Evidence: biological system reconstruction evidence based on inference from background scientific knowledge used in manual assertion (ECO:0005547)
References: PMID 1916105, PMID 17876790